ZNF804A
Type: protein
Organism: Homo sapiens
Identifier: Q7Z570
Protein name: Zinc finger protein 804A

Targets:
ZNF804A up-regulates the activity of STAT2 by binding. PMID 34364876
ZNF804A increases the expression of ANKRD1 by transcriptional regulation. PMID 23434502
ZNF804A increases the expression of DDIT3 by transcriptional regulation. PMID 23434502
ZNF804A increases the expression of INHBE by transcriptional regulation. PMID 23434502
ZNF804A increases the expression of PIK3AP1 by transcriptional regulation. PMID 23434502
ZNF804A represses the expression of BIRC3 by transcriptional regulation. PMID 23434502
ZNF804A represses the expression of CLIC2 by transcriptional regulation. PMID 23434502
ZNF804A represses the expression of MGAM by transcriptional regulation. PMID 23434502